Candidate Homo sapiens genes, from OCR of the figure and alias matching: IGF1R, IGF1, IGFBP5, KMT2D, CP, SETDB1, GDNF, RET, SRC, GFRA1, FOXO1, ME3, CTNNB1, DACT3, DAB2IP, EZH2, ADRB2
Candidate Mus musculus genes, from OCR of the figure and alias matching: Igf1r, Igf1, Igfbp5, Kmt2d, Cp, Setdb1, Gdnf, Ret, Src, Gfra1, Ts2, Ts1, Ts3, Foxo1, Me3, Ctnnb1, Dact3, ras, Dab2ip, Ezh2, Adrb2

Caption: Histone lysine methyltransferases, namely KMT2D, EZH2, and SETDB1 can affect the advancement of melanoma cases. KMT2D can act as a regulator of IGFBP5 transcription to repress IGF1, thus inhibiting tumorigenesis. The SETDB1 can be triggered by Ret as a result of Src and PI3K pathway activation thenceforth, which affects AKT binding with SETDB1. This event leads to inhibiting pro-apoptotic genes such as Bim and Puma, and transcription blockade. EZH2 is involved in sundry signaling pathways such as Wnt/β-catenin, Ras, Notch, NF-KB, and β-adrenergic that deregulation of which can lead to tumorigenesis
Paper: Current understanding of epigenetics role in melanoma treatment and resistance. Mohsen Karami Fath, et al. Cancer Cell Int. 2022;22:313. PMC9555085, F2
Pathway figure: Current understanding of epigenetics role in melanoma treatment and resistance
